Reaction: PMF [side 1] + spermidine [side 2] = PMF [side 2] + spermidine [side 1]
Mass and charge balanced. Transport between compartments.
Compounds:
- PMF (MNXM01; mnx:PMF), H, charge 1, SMILES [H+]
- spermidine (MNXM124; chebi:57834), C7H22N3, charge 3, SMILES [NH3+]CCCC[NH2+]CCC[NH3+]

The same reaction in each source database:
- BiGG: Spermidine [cytosol] + H+ [extracellular] = H+ [cytosol] + Spermidine [extracellular]
- BiGG: H+ [cytosol] + Spermidine [periplasm] = Spermidine [cytosol] + H+ [periplasm]
- BiGG: H+ [cytosol] + Spermidine [mitochondrion] = Spermidine [cytosol] + H+ [mitochondrion]
- MetaCyc: H+ [outside] + spermidine [inside] <=> H+ [inside] + spermidine [outside]
- Rhea: spermidine(out) + H(+)(in) = spermidine(in) + H(+)(out)
- ModelSEED: H+ [outside] + Spermidine [inside] = H+ [inside] + Spermidine [outside]

Names: Spermidine transport in via proton antiport; Spermidine transport out via proton antiport (periplasm); Spermidine:proton antiporter (reversible), mitochondria; spermidine:proton antiport; spermidine transport in via proton antiport; SPMDt3i; TRANS-RXN0-266.cp; spermidine transport out via proton antiport; spermidine:proton antiporter (reversible); spermidine:proton antiporter (reversible), mitochondria; R_SPMDtmr

Source identifiers: BiGG SPMDt3i, BiGG SPMDt3pp, BiGG SPMDtmr, MetaCyc TRANS-RXN0-266, Rhea 28735, ModelSEED rxn05652, ModelSEED rxn29135, ModelSEED rxn34533
MetaNetX MNXR104497
